Candidate Homo sapiens genes, from OCR of the figure and alias matching: BGN, GPI, PGPEP1, GPT, DPAGT1, VCAN, ABCD1, ISCA1, ATP7B

Caption: Simplified illustration of the starch biosynthesis pathways in cereal endosperm (A) and photosynthetic leaf (B) cells, with key enzymes that can be targeted for manipulation shown in blue. (A). The cytosolic and amyloplastic compartments are demarcated by the light gray longitudinal dashed line. Sucrose is converted into starch (mainly amylose and amylopectin) through a series of enzymatic steps, involving glucose 6-phosphate (G6P), glucose 1-phosphate (G1P) and adenosine diphosphate glucose (ADP-Glucose). The enzymes are abbreviated as follows: SuSy, sucrose synthase; UGPase, UDPglucose pyrophosphorylase; FK, fructokinase; PGI, phosphoglucose isomerase; PGM, phosphoglucomutase; AGPase, ADPglucose pyrophosphorylase; SS, starch synthase; SBE, starch-branching enzyme. The red pods identified in red font denote sucrose transporters as follows: GIF1, GRAIN INCOMPLETE FILLING 1; GPT, glucose 6-phosphate transporter; and BT1, BRITTLE1 (an ADPglucose/ADP antiporter transporter). The dotted arrows signify a series of steps of the fructose-mediated pathway. Adopted from (Comparot-Moss and Denyer, 2009; MacNeill et al., 2017; Huang et al., 2021). (B). Sucrose is converted into starch through a series of enzymatic steps, involving Uridine diphosphate glucose (UDP glucose), G1P, G6P, and ADP-Glucose. Meanwhile, G6P in the chloroplast can also be converted into fructose-6-phosphate (F6P). Triose-phosphate (Triose-P) generated from the Calvin cycle is converted through a series of events into sucrose and stored in sinks. Other enzymes GWD, glucan water dikinase; PWD, phosphoglucan water dikinase; ISA1/2, isoamylase 1/2; GBSS1, granule-bound starch synthase 1; ALD, aldolase; FBPase, fructose-1,6-bisphosphatase. Adopted from (Comparot-Moss and Denyer, 2009; Geigenberger, 2011; Hasan et al., 2023).
Paper: Metabolic pathways engineering for drought or/and heat tolerance in cereals. Songtao Liu, et al. Front Plant Sci. 2023;14(3):1111875. PMC10557149, F2
Pathway figure: Simplified illustration of the starch biosynthesis pathways in cereal endosperm (A) and photosynthetic leaf (B) cells, with key enzymes that can be targeted for manipulation shown in blue
